Pathway figure: CXCR3 receptor subtypes and related ligands that eventually result in CXCR3-B anti-tumor mechanisms, and responses in favor of tumor progression in the CXCR3-A signaling pathway following ligation of these ligands
Paper: Effective Treatments for Bladder Cancer Affecting CXCL9/CXCL10/CXCL11/CXCR3 Axis: A Review. Alireza Nazari, et al. Oman Med J. 2020 Mar;35(2):e103-e103. PMC7064791, F1
Candidate Homo sapiens genes, from OCR of the figure and alias matching: CXCL9, CXCL10, SRC

Caption: CXCR3 receptor subtypes and related ligands that eventually result in CXCR3-B anti-tumor mechanisms, and responses in favor of tumor progression in the CXCR3-A signaling pathway following ligation of these ligands. CXCR3 receptor antagonists that have a therapeutic effect are also identified.
